Drug: Enilconazole (USAN/INN)
KEGG drug D03997

## Properties
- Formula: C14H14Cl2N2O
- Exact mass: 296.0483
- Mol weight: 297.18

## Efficacy
- Antifungal

## Targets
- sterol 14alpha-demethylase

## Class
- Antifungal
- DG01883  Imidazole antifungal

## Classification
- Drug groups > Antifungal > DG01883  Imidazole antifungal
- Antimicrobials > Antifungals > Ergosterol biosynthesis inhibitor > Imidazole

## Comment
- Imidazole derivative
- Same as: C18739

## Cross-references
- CAS: 35554-44-0
- PubChem: 47205978
- LigandBox: D03997
- NIKKAJI: J21.235K
